(25S)-26-oxocholesterol (cpd33628) in ModelSEED biochemistry

formula C27H44O2, charge 0, mass 400.643; SMILES C[C@H](C=O)CCC[C@@H](C)[C@H]1CC[C@H]2[C@@H]3CC=C4C[C@@H](O)CC[C@]4(C)[C@H]3CC[C@]12C; InChIKey JUGXQEJPWDYOJV-VICXTREFSA-N

MetaCyc CPD-19071

Formed in:
- O2 + 2 H+ + 2 Reduced-ferredoxins + (25S)-26-hydroxycholesterol <=> 2 H2O + 2 Oxidized-ferredoxins + (25S)-26-oxocholesterol (rxn41141)
Consumed in:
- O2 + H+ + 2 Reduced-ferredoxins + (25S)-26-oxocholesterol <=> H2O + 2 Oxidized-ferredoxins + (25S)-26-carboxycholesterol (rxn47056)